A KEGG ortholog group

Functional classification
- KEGG Orthology (KO) > Brite Hierarchies > Protein families: genetic information processing > Transcription factors
- Transcription factors > Prokaryotic type > Other transcription factors > Others

The ortholog described above: MucR family transcriptional regulator, transcriptional regulator of exopolysaccharide biosynthesis
KEGG ortholog K25884
Symbol: mucR, rosR

Cross-references
- COG: COG4957

References
- Bittinger MA et al. rosR, a determinant of nodulation competitiveness in Rhizobium etli. Mol Plant Microbe Interact 10:180-6 (1997) PMID:9057324
- Lloret J et al. MucR and mucS activate exp genes transcription and galactoglucan production in Sinorhizobium meliloti EFB1. Mol Plant Microbe Interact 15:54-9 (2002) doi:10.1094/MPMI.2002.15.1.54
